# NPEPPS
Organism: Homo sapiens
Identifier: P55786
Protein name: Puromycin-sensitive aminopeptidase

Regulation collected from pathway and interaction resources:
AR (Androgen receptor) induces transcription of NPEPPS [DoRothEA-A, DoRothEA-reviews, HTRIdb, KEGG, DoRothEA confidence A; PMID 20610535, 24931201]
FOXP3 (Forkhead box protein P3) regulates transcription of NPEPPS [HTRIdb; PMID 20554955]

Intercellular roles and location: intracellular, receptor, transmembrane